Reaction: pheophorbide a (MNXM1108548) + 2 H(+) (MNXM1) + phytol (MNXM2712) = pheophytin a (MNXM1363632) + H2O (WATER)
Mass and charge balanced.

The same reaction in each source database:
- MetaCyc: pheophytin a + H2O => pheophorbide a + phytol + 2 H+

Names: chlorophyllase
EC numbers: 3.1.1.14 (chlorophyllase)
Source identifiers: MetaCyc RXN-8357
MetaNetX MNXR122282
